Text mining of the figure suggests these Homo sapiens genes: CASP2, IK, DYRK3, FAS, FASN, FDPS

Caption: Hypothetical model for implication of caspase-2 in lipid biosynthesis pathway. Under depletion of lipids, the nuclear active form of SREBP-2 (nSREBP-2) is released to activate target genes involved in cholesterol and/or triacylglycerol synthesis pathways in order to restore lipid contents in cells. CASP-2 is also induced by nSREBP-2. Since Casp-2 siRNA reduces lipidogenic gene expression induced by nSREBP-2 as well as lipid synthesis, we propose that caspase-2 is required, although not sufficient by itself, to account for roughly 50% of the SREBP-mediated effects on cellular lipid anabolism.
Paper: Caspase-2, a Novel Lipid Sensor under the Control of Sterol Regulatory Element Binding Protein 2 . E. Logette, et al. Mol Cell Biol. 2005 Nov;25(21):9621-9631. PMC1265809, F7
Pathway figure: Hypothetical model for implication of caspase-2 in lipid biosynthesis pathway
